Target: MYO9B
Organism: Homo sapiens
Identifier: Q13459
Protein name: Unconventional myosin-IXb

Regulation collected from pathway and interaction resources:
1. MAPK1 (Mitogen-activated protein kinase 1) acts on MYO9B [SIGNOR, iPTMnet; PMID 22028470]
2. Signalling regulators without a cited paper, each inhibits MYO9B: ROCK1 [Wang]
3. AR (Androgen receptor) regulates transcription of MYO9B [HTRIdb; PMID 20610535]
4. Small molecules without a cited paper, each acts on MYO9B: 2733335 [CancerDrugsDB]
5. Phosphorylation at Thr1346 by MAPK1 [SIGNOR; PMID 22028470]
6. Binding partners, no direction known: CALM1 [BioGRID, HPRD; PMID 9490638]; LRRC41 [HPRD, SPIKE; PMID 16169070]; MOB4 [HPRD, SPIKE; PMID 16169070]

Intercellular roles and location: intracellular, transmembrane